Organism: Arabidopsis thaliana
Source: PlantGSEA

Genes (11):
AT1G08110 AT1G67280 AT5G06580 DHDPS1 DHDPS2 GLX1 GLX2-1 GLX2-4 GLX2-5 GLY2 GLY3

Gene set: METHYLGLYOXAL_DEGRADATION_I
methylglyoxal degradation I
Collection: other
